Non-genomic actions of 1,25-dihydroxyvitamin D3
Homo sapiens pathway, WikiPathways WP4341
Classified as: vitamin D signaling pathway; signaling pathway

The pathway summarizes non-genomic actions of the hormonally active form of vitamin D: 1,25-dihydroxyvitamin D3. It is based the pathway figure published by Hii and Ferrante (Nutrients, 2016).

Steps of the pathway:
- PMA binds (PRKCE, PRKCH, PRKCQ, PRKCG, PRKCB, PRKCA, PRKCD)
- PMA binds MAPK3:MAPK1 complex
- PMA binds MAPK8:MAPK9 complex
- MAPK3:MAPK1 complex stimulates (RXRB, RXRG, RXRA)
- MAPK3:MAPK1 complex stimulates MED1 [nucleus]
- MAPK3:MAPK1 complex stimulates SP3 [nucleus]
- (RXRB, RXRG, RXRA) stimulates (CYP24A1, CAMP, DEFB4A, NOD2, VDR)
- MED1 [nucleus] stimulates (CYP24A1, CAMP, DEFB4A, NOD2, VDR)
- SP3 [nucleus] stimulates (CYP24A1, CAMP, DEFB4A, NOD2, VDR)
- MAPK8:MAPK9 complex stimulates VSE [nucleus]
- VSE [nucleus] stimulates (CYP24A1, CAMP, DEFB4A, NOD2, VDR)
- TNF binds TNFR1 (TNFRSF1A)
- TNFR1 (TNFRSF1A) stimulates IKK2 (IKBKB)
- IKK2 (IKBKB) stimulates VDRn
- IKK2 (IKBKB) stimulates (NFKB1, RELB, NFKB2)
- VDRn stimulates IKK2 (IKBKB)
- (NFKB1, RELB, NFKB2) -> (NFKB1, RELB, NFKB2)
- (NFKB1, RELB, NFKB2) stimulates VDR:cJUN complex
- (NFKB1, RELB, NFKB2) stimulates (CCL2, CXCL8, IL-6 (IL6))
- VDR:cJUN complex stimulates Cell death (inhibited by VDR)
- VDR:cJUN complex stimulates VDR transcription [nucleus]
- VDR transcription [nucleus] stimulates VDR
- Stress binds MAPK8:MAPK9 complex
- Stress binds (MAPK11, MAPK14, MAPK13, MAPK12)
- MAPK8:MAPK9 complex stimulates VDR:cJUN complex
- (MAPK11, MAPK14, MAPK13, MAPK12) stimulates VDR:cJUN complex
- 1,25D binds VDRm/n
- VDRm/n stimulates (PLCB1 (LOC105372522), PLCB2, PLCB3, PLCB4, PLCG1 (PLCD1), PLCD1, PLCD3 (PLCD1), PLCD4 (PLCD1), PLCE1, PLCG2 (LOC105369213))
- VDRm/n stimulates (PIK3CA, PIK3CB, PIK3CG, PIK3CD, PIK3R1, PIK3R3, PIK3R4, PIK3R5, PIK3C2A, PIK3C2B, PIK3C2G, AKT1, AKT2, AKT3, PIK3R2, PIK3C3)
- VDRm/n stimulates (CaMK2A, CaMK2B, CaMK2G, CaMK2D)
- VDRm/n stimulates (MAPK11, MAPK14, MAPK13, MAPK12)
- VDRm/n stimulates (KRAS, HRAS, NRAS)
- VDRm/n stimulates MAPK8:MAPK9 complex
- VDRm/n stimulates MAPK7
- (PLCB1 (LOC105372522), PLCB2, PLCB3, PLCB4, PLCG1 (PLCD1), PLCD1, PLCD3 (PLCD1), PLCD4 (PLCD1), PLCE1, PLCG2 (LOC105369213)) binds DAG
- DAG stimulates (PRKCE, PRKCH, PRKCQ, PRKCG, PRKCB, PRKCA, PRKCD)
- (PIK3CA, PIK3CB, PIK3CG, PIK3CD, PIK3R1, PIK3R3, PIK3R4, PIK3R5, PIK3C2A, PIK3C2B, PIK3C2G, AKT1, AKT2, AKT3, PIK3R2, PIK3C3) stimulates PKC zeta (PRKCZ)
- PKC zeta (PRKCZ) stimulates SP1 [nucleus]
- SP1 [nucleus] stimulates (CYP24A1, CAMP, DEFB4A, NOD2, VDR)
- (CaMK2A, CaMK2B, CaMK2G, CaMK2D) stimulates PLA2
- (MAPK11, MAPK14, MAPK13, MAPK12) stimulates ? [nucleus]
- ? [nucleus] stimulates (CYP24A1, CAMP, DEFB4A, NOD2, VDR)
- (KRAS, HRAS, NRAS) stimulates MAPK3:MAPK1 complex
- MAPK7 stimulates ETS1 [nucleus]
- ETS1 [nucleus] stimulates (CYP24A1, CAMP, DEFB4A, NOD2, VDR)
- AA is linked to AA (catalysed by PLA2)
- AA stimulates (PRKCE, PRKCH, PRKCQ, PRKCG, PRKCB, PRKCA, PRKCD)
- JAK1:IFNR alpha (IFNAR2):TYK2 complex stimulates STAT1:STAT2 complex
- STAT1:STAT2 complex stimulates VDRn [nucleus]
- STAT1:STAT2 complex -> STAT2:STAT1 complex
- VDRn [nucleus] stimulates STAT1:STAT2 complex
- STAT2:STAT1 complex stimulates (IFI44L, ISG15, OAS1, OAS2, OAS3, RSAD2, IFI27L (IFI27L2))
- IFN alpha (IFNA2) binds IFNR alpha (IFNAR2)
- IFN gamma (IFNG) binds (IFNR gamma 1 (IFNGR1), IFNR gamma 2 (IFNGR2))
- CD40LG binds CD40
- CD40 stimulates (CYP27B1, VDR) (with TLR4, (IFNR gamma 1 (IFNGR1), IFNR gamma 2 (IFNGR2)))
- VDRn [nucleus] stimulates (CYP24A1, CAMP, DEFB4A, NOD2, VDR)
- TLR2/4/8 ligands binds TLR4
- CYP27B1 [nucleus] -> CYP27B1
- 25D -> 25D
- 25D => 1,25D (catalysed by CYP27B1)
- VDR [nucleus] -> VDR

Also drawn, without a connecting line: TLR2; TLR8

Gene products (92): CAMK2A, CAMK2B, CAMK2G, LOC105372522, PLCB2, PLCB3, PLCB4, PLCD1, PLCE1, TLR2, TLR8, PRKCE, PRKCH, PRKCQ, PIK3CA, PIK3CB, PIK3CG, PIK3CD, PIK3R1, PIK3R3, PIK3R4, PIK3R5, PIK3C2A, PIK3C2B, PIK3C2G, AKT1, AKT2, AKT3, RXRB, STAT1, STAT2, JAK1, IFI44L, ISG15, OAS1, OAS2, OAS3, RSAD2, IKBKB, PIK3R2, CAV1, MED1, LOC105369213, IFI27L2, PIK3C3, CYP27B1, SP3, PRKCG, PRKCB, PRKCA, RXRG, CD40LG, PRKCD, VDR, IFNGR1, RXRA, CAMK2D, ETS1, TLR4, CD40, IFNG, IFNA2, IFNAR2, TYK2, SP1, JUN, KRAS, HRAS, NRAS, MAPK3, MAPK1, MAPK7, MAPK8, MAPK9, PRKCZ, NFKB1, RELB, NFKB2, TNFRSF1A, TNF, MAPK11, MAPK14, MAPK13, MAPK12, CYP24A1, CAMP, DEFB4A, NOD2, CCL2, CXCL8, IL6, IFNGR2

Small molecules: PMA, 1,25D, DAG, 25D, AA

Diagram labels: Ion channels; Plasma membrane; Transcription of anti-viral genes; Transcription of:; Gene transcription; Nucleus
Notes on components:
- PLA2: Enzyme family, EC 3.1.1.4 [https://en.wikipedia.org/wiki/Phospholipase_A2]
- IFNR gamma 1 (IFNGR1): The IFN-γ receptor (IFNGR) is a heterodimeric receptor composed of the IFNGR-1 (α chain) and IFNGR-2 (β chain) chains
- IFNR alpha (IFNAR2): AKA interferon-α/β receptor (IFNAR)
- IFNR gamma 2 (IFNGR2): The IFN-γ receptor (IFNGR) is a heterodimeric receptor composed of the IFNGR-1 (α chain) and IFNGR-2 (β chain) chains
References:
- Hii CS et al. (2016) The Non-Genomic Actions of Vitamin D. Nutrients. PMID 26950144